CCR8 (chemokine (C-C motif) receptor 8)
Signalling relations curated in SPIKE. Organism: Homo sapiens.

Member of: Rhodopsin-gamma (family)